9-mono-N'-methylnorharman
Homo sapiens, Comparative Toxicogenomics Database, MeSH C110418

9-mono-N'-methylnorharman results in decreased activity of protein:
- MAOB (PMID 21554916)

Interactions in context:
- 9-mono-N'-methylnorharman inhibits the reaction [MAOB protein results in increased oxidation of 1-Methyl-4-phenyl-1,2,3,6-tetrahydropyridine] (PMID 21554916)
